Glrx2 (MGI:MGI:1916617)
GO-CAM causal activity model. Organism: Mus musculus.

Annotated activities:
- Glrx2 has protein-disulfide reductase activity [direct assay: PMID 23872354]
Other statements:
- Glrx2 (located in mitochondrion) [high throughput direct assay: PMID 18614015]